# Putative pre-mRNA-splicing factor ATP-dependent RNA helicase DHX16 (gene DHX16, UniProt O60231, HMDBP10643, locus 6p21.3); also called ATP-dependent RNA helicase #3, DEAH-box protein 16

Organism: Homo sapiens
Type: enzyme
EC: 3.6.4.13
Location: Nucleus
General function: Involved in nucleic acid binding
Specific function: Probable ATP-binding RNA helicase involved in pre-mRNA splicing.
Domains: Helicase_C; (PF00271), DEAD; (PF00270), DUF1605 (PF07717), HA2 (PF04408)

## Associated metabolites
Adenosine triphosphate; Water; ADP; Phosphate

## Pathways
Spliceosome (map03040)

## Gene Ontology
Biological process: RNA splicing; mRNA processing
Cellular component: nucleus
Function: atp-dependent helicase activity; helicase activity; atpase activity, coupled; atpase activity; nucleoside-triphosphatase activity; nucleic acid binding; purine nucleoside binding; nucleoside binding; hydrolase activity; adenyl nucleotide binding; catalytic activity; adenyl ribonucleotide binding; atp binding; hydrolase activity, acting on acid anhydrides; hydrolase activity, acting on acid anhydrides, in phosphorus-containing anhydrides; pyrophosphatase activity; binding
Molecular function: RNA helicase activity; ATP-dependent helicase activity; nucleic acid binding; ATP binding

## References
PMID 14574404, PMID 15489334, PMID 18669648, PMID 19690332, PMID 15302935, PMID 17081983, PMID 18187866, PMID 19413330, PMID 18318008, PMID 9628581, PMID 9547260